Relevance of a Novel Circuit-Level Model of Episodic Memories to Alzheimer’s Disease
Relevance of a Novel Circuit-Level Model of Episodic Memories to Alzheimer’s Disease. Krisztián A. Kovács. Int J Mol Sci. 2022 Jan;23(1):462. PMC8745479, F3

Molecular, cellular, and network mechanisms of encoding sequences. The internal temporal structure of any episodic memory is established by first assigning a theta phase (red inset diagram depicted next to the ring attractors) to each entity represented (three are shown in the Figure: A, B, and C) by a currently active EPISODE module. This theta phase serves to indicate whether the entity is upcoming, current, or already experienced and is repeated several times as several theta cycles unfold during the mnemonic episode to be encoded. As the temporal status of an entity (A, B, or C) changes, a directly measurable phenomenon, the so-called “phase precession” [] is observed. Importantly, the generation and the repetition of the phase code in the entorhinal cortex is simply explained by the intrinsic electrophysiological and network properties of ring attractors. The theta phase is first transmitted to the dentate granule cells (depicted as “GC”) via the perforant pathway, then to the pyramidal CA3 neurons of the hippocampus via the mossy fibers as indicated by inset diagrams. Sequences are generated in the recurrent network of the CA3 using the phase code derived from the entorhinal EPISODE modules by the following mechanism: adjacent elements of the sequence produce coincident signals at the recurrent CA3-CA3 synapses given that the earlier signal (such as “A” in the Figure) suffers a delay when traveling along the recurrent collaterals and thus becomes coincident with a later one (such as “B” in the Figure) thereby making NMDA dependent plasticity possible (grey dot encircled with red). Sequences are generated by linking adjacent pairs first (in the Figure binding B to A and binding C to B is shown). The Figure is provided only to demonstrate the principle, therefore, several aspects are strongly simplified: (i) further cell types of the entorhinal ring attractors are not shown; (ii) the theta phase is also shifted during the entorhino–hippocampal transmission of the signal (inheritance of the phase precession), however, this results in the same amount of delay for all the entities (A, B, C) thus this aspect is not shown, and (iii) all the entities are represented by a population of cells, therefore, a population of “A” neurons becomes bound to a population of “B” neurons in CA3, etc.; however, for the sake of simplicity, only one neuron represents each population in the Figure. For details, the reader is referred to Reference [].
